MNXR174253: Escherichia coli endonuclease I

Reaction: 5-phosphodinucleotides + 5-phosphooligonucleotides = Double-Stranded-DNAs
Not balanced or not checked.
Compounds:
- 5-phosphodinucleotides (MNXM488483; seedM:cpd22167)
- 5-phosphooligonucleotides (MNXM488485; seedM:cpd22168), C15H21O19P4*4, charge -5, SMILES [*]OP(=O)([O-])O[C@H]1C[C@H]([*])O[C@@H]1COP(=O)([O-])O[C@H]1C[C@H]([*])O[C@@H]1COP(=O)([O-])O[C@H]1C[C@H]([*])O[C@@H]1COP(=O)([O-])[O-]
- Double-Stranded-DNAs (MNXM732080; seedM:cpd26983), C30H42O38P8*10, charge -8, SMILES [*]OP(=O)([O-])OC[C@H]1O[C@@H]([*])C[C@@H]1OP(=O)([O-])OC[C@H]1O[C@@H]([*])C[C@@H]1OP(=O)([O-])OC[C@H]1O[C@@H]([*])C[C@@H]1OP(=O)([O-])O[*].[*]OP(=O)([O-])OC[C@H]1O[C@@H]([*])C[C@@H]1OP(=O)([O-])OC[C@H]1O[C@@H]([*])C[C@@H]1OP(=O)([O-])OC[C@H]1O[C@@H]([*])C[C@@H]1OP(=O)([O-])O[*]
EC numbers: 3.1.21.1 (deoxyribonuclease I)

The same reaction in each source database:
- ModelSEED rxn17813 (Escherichia coli endonuclease I; 3.1.21.1-RXN.c; DNA depolymerase; DNA endonuclease; DNA nuclease; DNAase; DNase; DNase I; alkaline DNase; alkaline deoxyribonuclease; deoxyribonuclease (pancreatic); deoxyribonuclease A; deoxyribonuclease I; deoxyribonucleic phosphatase; dornava; dornavac; endodeoxyribonuclease I; pancreatic DNase; pancreatic deoxyribonuclease; pancreatic dornase; thymonuclease, dornase): Double-Stranded-DNAs = 5-phosphodinucleotides + 5-phosphooligonucleotides
- ModelSEED rxn17814 (Escherichia coli endonuclease I; 3.1.21.1-RXN.p; DNA depolymerase; DNA endonuclease; DNA nuclease; DNAase; DNase; DNase I; alkaline DNase; alkaline deoxyribonuclease; deoxyribonuclease (pancreatic); deoxyribonuclease A; deoxyribonuclease I; deoxyribonucleic phosphatase; dornava; dornavac; endodeoxyribonuclease I; pancreatic DNase; pancreatic deoxyribonuclease; pancreatic dornase; thymonuclease, dornase): Double-Stranded-DNAs = 5-phosphodinucleotides + 5-phosphooligonucleotides
